Fadrozole
Oreochromis niloticus, Comparative Toxicogenomics Database, MeSH D017316

Interactions in context:
- [Fadrozole co-treated with Tamoxifen] results in increased expression of CYP11B mRNA alternative form (PMID 19500584)
